Pathway figure: Hippo signaling pathway comprises a cascade of phosphorylation and activation of kinases, which ultimately regulate YAP and TAZ subcellular localization
Paper: YAP and TAZ Mediators at the Crossroad between Metabolic and Cellular Reprogramming. Giorgia Di Benedetto, et al. Metabolites. 2021 Mar;11(3):154. PMC7999074, F1
Candidate Homo sapiens genes, from OCR of the figure and alias matching: MST1, SAV1, LATS1, NF2, VGLL4

Caption: The Hippo signaling pathway comprises a cascade of phosphorylation and activation of kinases, which ultimately regulate YAP and TAZ subcellular localization. When the pathway is on, the activation of LATS1/2 triggers the inhibitory phosphorylation of YAP and TAZ. Phosphorylation on different residues may cause their cytoplasmic retention and/or their degradation through the ubiquitin-proteasome pathway. YAP can also be degraded by autophagy. When the pathway is off, YAP/TAZ dephosphorylation allows their nuclear import, where they compete with VGLL4 for binding to TEAD transcription factors to induce the expression of target genes.
